Organism: Homo sapiens
Source: TopDB, membrane

Members (1065):
ABCA1, ABCA7, ABCA8, ABCB1, ABCB4, ABCB6, ABCC1, ABCC11, ABCC3, ABCC4, ABCC5, ABCC6, ABCC8, ABCG2, ABCG5, ABCG8, ACE, ACE2, ACKR3, ACP3, ACVR1B, ACVR2A, ACVR2B, ACVRL1, ADAM22, ADAM9, ADCY10, ADCY5, ADCYAP1R1, ADGRB2, ADGRB3, ADGRD1, ADGRE2, ADGRE5, ADGRF1, ADGRF5, ADGRG1, ADGRG3, ADGRG5, ADGRG6, ADGRL3, ADGRL4, ADIPOR1, ADIPOR2, ADORA1, ADORA2A, ADORA2B, ADORA3, ADRA1A, ADRA2A
ADRA2B, ADRA2C, ADRB1, ADRB2, ADRB3, AGER, AGTR1, AGTR2, ALCAM, ALK, AMIGO2, ANO10, ANO6, ANO7, ANPEP, ANTXR1, ANTXR2, AOC3, APLNR, APLP1, APLP2, APP, AQP1, AQP4, AQP7, ASAH2, ASIC1, ASIC2, ATP11C, ATP1A1, ATP1A3, ATP1A4, ATP1B1, ATP1B2, ATP2B1, ATP2B2, ATP2B4, ATP8B1, ATRN, AVPR2, AXL, BACE1, BACE2, BDKRB1, BDKRB2, BEST1, BEST2, BMPR1A, BMPR1B, BMPR2
BOC, BRS3, BSG, BTC, BTLA, BTN3A1, BTN3A2, BTN3A3, C11orf24, C3AR1, C5AR1, C8A, CA12, CA4, CACFD1, CACNA1A, CACNA1C, CACNA1G, CACNA1H, CACNA1S, CADM1, CADM3, CALCR, CALCRL, CALHM1, CALHM2, CALHM4, CALHM6, CASR, CCKAR, CCKBR, CCR1, CCR2, CCR3, CCR5, CCR6, CCR7, CCR8, CCR9, CD163, CD163L1, CD180, CD19, CD1A, CD1B, CD1C, CD1D, CD2, CD209, CD22
CD226, CD24, CD247, CD27, CD274, CD300A, CD300LB, CD300LF, CD320, CD33, CD36, CD37, CD3D, CD3E, CD3G, CD40, CD40LG, CD44, CD48, CD5, CD53, CD55, CD58, CD59, CD6, CD63, CD68, CD70, CD74, CD79A, CD79B, CD81, CD82, CD84, CD86, CD8A, CD9, CD99L2, CDCP1, CDH2, CDH23, CDH3, CDH6, CDHR3, CDON, CEACAM1, CEACAM5, CEACAM6, CELSR1, CHL1
CHRM1, CHRM2, CHRM3, CHRM4, CHRM5, CHRNA2, CHRNA3, CHRNA4, CHRNB2, CHRNB3, CHRNB4, CLCA2, CLCA4, CLCN1, CLCN2, CLDN9, CLEC12A, CLEC2A, CLEC2D, CLEC4A, CLEC4C, CLEC4D, CLEC4E, CLEC4M, CLEC5A, CMKLR1, CMKLR2, CNGA1, CNGA3, CNGB1, CNGB3, CNNM2, CNNM3, CNNM4, CNR1, CNR2, CNTFR, CNTN1, CNTN3, COMT, CPD, CPM, CR2, CRHR1, CRHR2, CRLF2, CRTAM, CSF1, CSF1R, CSF2RA
CSF3R, CSPG4, CSPG5, CTLA4, CX3CR1, CXADR, CXCR1, CXCR2, CXCR3, CXCR4, CYBA, CYBB, CYBRD1, CYSLTR1, CYSLTR2, DAG1, DCSTAMP, DDR1, DDR2, DLL4, DNER, DPP10, DPP4, DPP6, DRD1, DRD2, DRD3, DRD4, DRD5, DSC1, DSC2, DSCAML1, DSG1, DSG2, DSG3, DYSF, ECE1, EDA, EDNRA, EDNRB, EFNA1, EFNA5, EFNB1, EFNB2, EGFR, ELAPOR1, EMB, ENG, ENPEP, ENPP1
ENPP3, ENPP4, ENTPD2, ENTPD8, EPHA1, EPHA2, EPHA3, EPHA4, EPHA5, EPHA7, EPHA8, EPHB1, EPHB2, EPHB3, EPHB4, EPOR, ERBB2, ERBB3, ERBB4, EREG, ERMAP, ESYT2, F2R, F2RL1, F2RL3, FAM171A1, FAS, FASLG, FAT1, FAT2, FCAR, FCER1A, FCER1G, FCER2, FCGR1A, FCGR2A, FCGR2B, FCGR2C, FCGR3A, FCGR3B, FCGRT, FFAR1, FFAR2, FFAR3, FFAR4, FGFR1, FGFR2, FGFR3, FGFR4, FLRT2
FLRT3, FLT1, FLT3LG, FLT4, FLVCR1, FLVCR2, FNDC5, FOLH1, FOLR1, FOLR2, FPR1, FPR2, FRAS1, FREM2, FSHR, FXYD1, FXYD5, FXYD6, FZD1, FZD10, FZD2, FZD3, FZD4, FZD5, FZD7, GABBR1, GABBR2, GABRA4, GABRD, GABRP, GABRR1, GALR1, GALR2, GCGR, GFRA1, GFRA3, GFRAL, GGT1, GHR, GHRHR, GHSR, GIPR, GJA1, GJB1, GJC1, GJC3, GJD2, GJD4, GLP1R, GLP2R
GNRHR, GP6, GPBAR1, GPC1, GPC2, GPC3, GPNMB, GPR101, GPR119, GPR12, GPR132, GPR139, GPR15, GPR156, GPR17, GPR174, GPR179, GPR183, GPR20, GPR21, GPR3, GPR35, GPR52, GPR55, GPR6, GPR61, GPR84, GPR88, GPRC5D, GPRC6A, GRIA1, GRIA2, GRIA3, GRID2, GRIK1, GRIK2, GRIK5, GRIN1, GRIN2B, GRIN2C, GRIN2D, GRIN3A, GRM1, GRM2, GRM3, GRM4, GRM5, GRM7, GRM8, GRPR
GSDMD, GUCY2C, GYPA, GYPB, GYPC, HAVCR1, HBEGF, HCAR2, HCAR3, HCN1, HCN2, HCN3, HCN4, HCRTR1, HCRTR2, HEG1, HFE, HJV, HLA-A, HLA-B, HLA-C, HLA-DPA1, HLA-DPB1, HLA-DQA1, HLA-DQB1, HLA-DRA, HLA-DRB3, HLA-DRB4, HLA-DRB5, HLA-E, HLA-F, HLA-G, HLA-H, HPN, HRH1, HRH3, HRH4, HTR1A, HTR1B, HTR1D, HTR1E, HTR1F, HTR2A, HTR2B, HTR2C, HTR3A, HTR3B, HTR4, HTR5A, HTR6
HTR7, ICAM4, ICOS, ICOSLG, IFITM1, IFITM3, IFNAR1, IFNAR2, IFNGR1, IFNGR2, IGDCC4, IGF1R, IGHA1, IGHA2, IGHD, IGHE, IGHG1, IGHG2, IGHG3, IGHG4, IGHM, IGSF8, IL10RA, IL17RA, IL17RB, IL17RC, IL18RAP, IL1R2, IL1RAP, IL1RAPL1, IL1RL1, IL22RA1, IL23R, IL2RB, IL2RG, IL4R, IL6R, IL6ST, IL7R, IL9R, ILDR1, INSR, ITGA3, ITGA5, ITGA6, ITGAL, ITGAM, ITGAV, ITGB1, ITGB2
ITGB3, ITGB4, ITGB5, ITGB6, ITGB7, ITGB8, ITM2B, IYD, IZUMO1, JAG1, JAM2, JAM3, KCNB1, KCNC1, KCND2, KCND3, KCNE1, KCNE2, KCNE3, KCNH1, KCNH2, KCNJ1, KCNJ4, KCNK1, KCNK18, KCNK2, KCNK3, KCNK4, KCNK9, KCNMA1, KCNN4, KCNQ1, KCNQ2, KCNQ3, KCNQ5, KCNU1, KDR, KEL, KIR2DL1, KIR2DL2, KIR2DL3, KIR2DS2, KIR2DS4, KIR2DS5, KIR3DL1, KIR3DL2, KIRREL1, KISS1R, KIT, KITLG
KL, KLB, KLRC1, KLRC2, KLRD1, KLRF2, KLRG1, KLRK1, KREMEN1, L1CAM, LAG3, LAIR1, LAMP1, LAMP2, LAT, LAT2, LDLR, LDLRAD3, LEPR, LGR4, LGR5, LHCGR, LIFR, LILRA2, LILRA5, LILRB1, LILRB2, LILRB4, LINGO1, LNPEP, LPAR4, LRBA, LRIG1, LRIG3, LRP1, LRP4, LRP6, LRP8, LRRC26, LRRC32, LRRC8A, LRRC8C, LRRC8D, LRRTM2, LSAMP, LTB4R, LTK, LY6G6F, LY9, LYPD3
LYVE1, MAG, MAGT1, MAL2, MARCO, MARVELD2, MC1R, MC2R, MC3R, MC4R, MC5R, MCHR1, MCHR2, MCOLN2, MCOLN3, MEP1B, MERTK, MFSD2A, MICA, MICB, MLNR, MME, MMP14, MMP16, MPIG6B, MPL, MPZ, MR1, MRAP, MRAP2, MRGPRD, MRGPRX1, MRGPRX2, MRGPRX4, MS4A1, MTNR1A, MTNR1B, MUC1, MUC4, MXRA8, MYOF, NAALAD2, NALCN, NCAM1, NCAM2, NCEH1, NCR1, NCR3, NCR3LG1, NECTIN1
NECTIN2, NECTIN3, NECTIN4, NEGR1, NEO1, NEU1, NFASC, NGFR, NINJ1, NLGN1, NLGN2, NLGN4X, NMBR, NMUR1, NMUR2, NOTCH1, NOTCH2, NOTCH3, NOTCH4, NPHS1, NPR3, NPTN, NPY1R, NPY2R, NPY4R2, NRCAM, NRG1, NRROS, NT5E, NTRK1, NTRK2, NTSR1, OLR1, OPN1MW2, OPRD1, OPRK1, OPRL1, OPRM1, OR51E2, OXTR, P2RX3, P2RX4, P2RX7, P2RY1, P2RY10, P2RY12, P2RY8, PACC1, PANX1, PANX2
PANX3, PARM1, PCDH1, PCDH10, PCDH11X, PCDH12, PCDH15, PCDH17, PCDH18, PCDH19, PCDH8, PCDHA6, PCDHGB3, PDCD1, PDCD1LG2, PDE6C, PDGFRA, PDGFRB, PECAM1, PIGR, PIK3IP1, PILRA, PKD1, PLA2R1, PLAAT3, PLAUR, PLP1, PLXNA1, PLXNA2, PLXNA4, PLXNB1, PLXNB2, PLXND1, PRIMA1, PRLHR, PRND, PRNP, PRSS8, PTAFR, PTCH1, PTGDR2, PTGER2, PTGER3, PTGER4, PTGFR, PTGIR, PTH1R, PTH2R, PTPRA, PTPRC
PTPRE, PTPRJ, PTPRK, PTPRM, PTPRR, PTPRS, PTPRZ1, PVR, QRFPR, RAET1G, RAET1L, RAMP3, RECK, RELL1, RET, RHCG, RNF144A, ROBO1, ROR2, RXFP1, RXFP2, RXFP4, S1PR1, S1PR2, S1PR3, S1PR4, S1PR5, SCARA5, SCARB1, SCN10A, SCN1A, SCN1B, SCN2A, SCN3A, SCN3B, SCN4A, SCN4B, SCN5A, SCN7A, SCN8A, SCN9A, SCTR, SDK2, SELE, SELL, SELP, SEMA4A, SEMA4D, SEMA6A, SEMA7A
SERINC3, SGCB, SGCE, SGMS2, SIT1, SLAMF1, SLAMF6, SLC10A1, SLC11A2, SLC12A2, SLC12A3, SLC12A4, SLC12A5, SLC12A6, SLC12A7, SLC13A3, SLC13A5, SLC14A1, SLC15A2, SLC16A1, SLC16A3, SLC16A7, SLC17A5, SLC19A1, SLC19A2, SLC1A1, SLC1A2, SLC1A3, SLC1A5, SLC20A1, SLC20A2, SLC22A1, SLC22A11, SLC22A2, SLC22A3, SLC22A6, SLC22A7, SLC23A1, SLC23A2, SLC24A2, SLC26A2, SLC26A5, SLC26A6, SLC26A7, SLC26A9, SLC28A3, SLC29A1, SLC29A2, SLC29A4, SLC2A1
SLC2A3, SLC2A4, SLC2A7, SLC2A9, SLC30A1, SLC31A1, SLC36A1, SLC38A4, SLC39A10, SLC39A14, SLC39A5, SLC39A6, SLC3A1, SLC40A1, SLC41A2, SLC43A3, SLC44A1, SLC44A2, SLC46A1, SLC4A1, SLC4A10, SLC4A11, SLC4A3, SLC4A4, SLC4A7, SLC4A8, SLC52A2, SLC5A5, SLC6A1, SLC6A19, SLC6A2, SLC6A3, SLC6A4, SLC6A6, SLC6A9, SLC7A1, SLC7A10, SLC7A11, SLC7A8, SLC8A1, SLC9A1, SLC9A4, SLC9B2, SLCO1B1, SLCO1B3, SLCO2A1, SMIM1, SMO, SMPD2, SORCS2
SPINT2, SPNS2, SPPL2B, SSTR2, SSTR4, SSTR5, STAB2, STEAP4, STIM1, SUCNR1, SUSD2, SYT7, TAAR1, TACR1, TACR2, TACR3, TAPBPL, TBXA2R, TEK, TENM1, TENM2, TFR2, TFRC, TGFA, TGFBR1, TGFBR2, TGFBR3, TGOLN2, THY1, TIE1, TIGIT, TIMD4, TLR1, TLR4, TLR6, TMEM117, TMEM120A, TMEM30B, TMEM67, TMEM87A, TMPRSS11E, TMPRSS13, TMPRSS2, TNF, TNFRSF10A, TNFRSF10C, TNFRSF11A, TNFRSF14, TNFRSF17, TNFRSF18
TNFRSF1A, TNFRSF1B, TNFRSF21, TNFRSF8, TNFRSF9, TNFSF10, TNFSF11, TNFSF12, TNFSF13B, TNFSF14, TNFSF18, TPBG, TRAC, TRAF3IP3, TRB, TRBC1, TRBC2, TRDC, TREM1, TREM2, TREML1, TREML2, TRGC1, TRGC2, TRGV5, TRHR, TRPA1, TRPC3, TRPC5, TRPC6, TRPM2, TRPM4, TRPM8, TRPV2, TRPV4, TRPV6, TSHR, TSPAN1, TSPAN14, TSPAN15, TTYH1, TTYH2, TTYH3, TYRO3, TYROBP, UNC5A, UNC5B, UNC5C, UNC79, VANGL1
VANGL2, VCAM1, VIPR1, VIPR2, VLDLR, VNN1, VNN2, VSIR, VTCN1, XCR1, XKR8, YIPF3, ZACN, ZNRF3, ZP3

Category: Extracellular